Relations of Homo sapiens DGCR5 in Comparative Toxicogenomics Database, through Pathway Commons

DGCR5 is affected by 17beta-estradiol [PMID 31614463]; aflatoxin B1 [PMID 27153756]; benzo[a]pyrene [PMID 27901495, 32234424]; butanal [PMID 26079696]; cisplatin [PMID 27392435]; hydralazine [PMID 17183730]; paracetamol [PMID 29067470]; propofol [PMID 35238236]; sodium arsenite [PMID 29301061]; valproic acid [PMID 17183730, 29154799].